Organism: Escherichia coli K-12 MG1655
Location: Cell inner membrane; Multi-pass membrane protein
General function: Involved in electron carrier activity
Specific function: Involved in electron transfer

Reactions:
Nitrite + Acceptor + Water <=> Nitrate + Reduced acceptor

Metabolites:
Hydrogen ion; Nitrate; Nitrite; Ubiquinol-8; Ubiquinone-8; Water

Gene Ontology:
Function: binding; cation binding; electron carrier activity; ion binding; iron ion binding; iron-sulfur cluster binding; metal cluster binding; metal ion binding; transition metal ion binding

References:
PMID 9278503, PMID 15919996, PMID 16738553

Protein: Ferredoxin-type protein napH (napH, b2204, UniProt P33934)